Candidate Homo sapiens genes, from OCR of the figure and alias matching: RET, PTEN, BRAF, MTOR

Caption: Schematic illustration of the highly simplified PI3K/Akt and MAP kinase pathways in thyroid cancer. Shown are the major elements in the two pathways. RTK, activated by growth factors, RET/PTC, and Ras can be coupled to both pathways. The remaining components regulate their respective pathways as described in the text. PTEN is a negative regulator of the PI3K/Akt pathway signaling. PI3K, phosphatidylinositol-3 kinase; RTK, receptor tyrosine kinase.
Paper: Genetic Alterations in the Phosphatidylinositol-3 Kinase/Akt Pathway in Thyroid Cancer. Mingzhao Xing. Thyroid. 2010 Jul;20(7):697-706. PMC2935335, FIG. 1
Pathway figure: The highly simplified PI3K/Akt and MAP kinase pathways in thyroid cancer
